Cholesterol transport regulated by NPC1, NPC2 and GRAMD1B. (Human)
GO-CAM causal activity model. Organism: Homo sapiens.
Gene products: GRAMD1B, NPC1, NPC2, SOAT1

Activities:
1. cholesterol transfer activity, enabled by NPC1 [direct assay: PMID 18772377]
   cholesterol (located in lysosomal lumen) => cholesterol (located in cytoplasmic side of lysosomal membrane) [PMID 18772377]
   occurs in: lysosomal membrane [PMID 28784760]
   part of: lysosome to ER cholesterol transport [PMID 18772377]

2. lipid carrier activity, enabled by NPC2 [direct assay: PMID 18772377]
   cholesterol (located in lysosomal lumen) => cholesterol (located in lysosomal lumen) [PMID 18772377]
   occurs in: lysosomal lumen [PMID 25339683]
   part of: lysosome to ER cholesterol transport [PMID 18772377]

3. cholesterol transfer activity, enabled by GRAMD1B [direct assay: PMID 31537798]
   cholesterol (located in cytoplasmic side of lysosomal membrane) => cholesterol (located in endoplasmic reticulum membrane) [PMID 31537798]
   occurs in: cytoplasmic side of endoplasmic reticulum membrane [PMID 31537798]
   part of: lysosome to ER cholesterol transport [PMID 31537798]

4. cholesterol O-acyltransferase activity, enabled by SOAT1 [direct assay: PMID 32433614]
   cholesterol (located in endoplasmic reticulum membrane) => cholesteryl ester (located in endoplasmic reticulum lumen) [PMID 10623671, PMID 32433614]
   occurs in: endoplasmic reticulum membrane [PMID 10623671]
   part of: cholesterol metabolic process [PMID 9756919]